# 4,4'-Diaminodiphenyl ether
KEGG compound C14759
Also called: 4-Aminophenyl ether; 4,4'-Oxybisbenzenamine; 4,4'-Oxydianiline

Properties:
  Formula: C12H12N2O
  Exact mass: 200.0950
  Mol weight: 200.24

Cross-references:
  CAS: 101-80-4
  PubChem: 17395757
  NIKKAJI: J38.182I
